MNXR103555: RE1828

Reaction: 2 H(+) + (3beta)-hydroxy-cholest-5-en-26-oate + O2 + NADPH = NADP(+) + 3beta,7alpha-Dihydroxy-5-cholestenoate + H2O
Mass and charge balanced.
EC numbers: 1.14.13.100 (Transferred entry: 1.14.14.29); 1.14.14.29 (25/26-hydroxycholesterol 7alpha-hydroxylase)

The same reaction in each source database:
- BiGG RE1828C (RE1828): H2O H2O + Nicotinamide adenine dinucleotide phosphate + 3beta,7alpha-dihydroxy-5-cholestenoate = H+ + Nicotinamide adenine dinucleotide phosphate - reduced + O2 O2 + 3beta-hydroxy-5-cholestene-27-oate
- BiGG RE1828M (RE1828): H2O H2O + Nicotinamide adenine dinucleotide phosphate + 3beta,7alpha-dihydroxy-5-cholestenoate = H+ + Nicotinamide adenine dinucleotide phosphate - reduced + O2 O2 + 3beta-hydroxy-5-cholestene-27-oate
- KEGG R08727 (3beta-hydroxy-5-cholestenoate,NADPH:oxygen oxidoreductase (7alpha-hydroxylating)): 3beta-Hydroxy-5-cholestenoate + Oxygen + NADPH + H+ <=> 3beta,7alpha-Dihydroxy-5-cholestenoate + NADP+ + H2O
- ModelSEED rxn14303 (3beta-hydroxy-5-cholestenoate,NADPH:oxygen oxidoreductase (7alpha-hydroxylating); 3beta-hydroxy-5-cholestenoate,NADPH:oxygen oxidoreductase(7alpha-hydroxylating); R08727): NADPH + O2 + H+ + 3beta-Hydroxy-5-cholestenoate = H2O + NADP + 3beta,7alpha-Dihydroxy-5-cholestenoate
